kmt2d (ZFIN:ZDB-GENE-060223-2)
GO-CAM causal activity model. Organism: Danio rerio.

Annotated activities:
- kmt2d acts causally upstream of or within convergent extension involved in gastrulation [mutant phenotype: PMID 30018450]
- kmt2d acts causally upstream of or within brain development [mutant phenotype: PMID 25972376]
- kmt2d acts causally upstream of or within embryonic cranial skeleton morphogenesis [mutant phenotype: PMID 30018450]
- kmt2d acts causally upstream of or within chondrocyte intercalation involved in growth plate cartilage morphogenesis [mutant phenotype: PMID 26280580]
- kmt2d acts causally upstream of or within heart development [mutant phenotype: PMID 25972376]
- kmt2d acts causally upstream of or within convergent extension [genetic interaction: PMID 26280580]
- kmt2d acts causally upstream of or within embryonic viscerocranium morphogenesis [mutant phenotype: PMID 25972376]